Uncharacterized liver damage leading to hepatocellular carcinoma
Adverse outcome pathway 1, AOP-Wiki. Short name: Liver damage and hepatocellular carcinoma

Abstract:
1,4-Dioxane (also called dioxane) is a semi-volatile, colorless liquid with a faint sweet odor, produced in large amounts (1-10 million pounds in 1994, 1998, and 2002) in the United States.[1] For many years, it was primarily used as a stabilizer for 1,1,1-trichloroethane transport and storage, but that use is being phased out. It is also used as a solvent in the manufacture of household products such as detergents, soaps, lotions, shampoos, and cosmetics, in a variety of food manufacturing and food packaging processes, and is also used as a solvent in the manufacture of lacquers, paints, varnishes, waxes, resins, etc. 1,4-dioxane is water soluble and readily leaches into groundwater; thus,it has a high potential for entering the environment. Dioxane has affected groundwater supplies in many areas.
1,4-Dioxane has been classified by IARC as a Group 2N carcinogen, meaning that it is reasonably anticipated to be a human carcinogen based on sufficient evidence of carcinogenicity in experimental animals.[2] The United States Environmental Protection Agency classifies dioxane as a probable human carcinogen.[3] The compound has an LD50 of 5170 mg/kg.[4]
1,4-dioxane is absorbed rapidly following inhalation or oral exposure, with much less absorption occurring through skin contact. Toxicology data for exposure to 1,4-dioxane in humans is limited to a few inhalation exposure studies; no human data is available for oral or dermal exposures. The inhalation studies show that breathing 1,4-dioxane vapor for short periods of time causes irritation to the eyes, nose and throat, and that exposure to large amounts of 1,4-dioxane may cause kidney and liver damage. Accidental exposure of workers to high concentrations (unspecified) of 1,4-dioxane (via inhalation and dermal contact) have resulted in several deaths and the symptoms associated with those deaths suggest adverse nervous system effects and kidney toxicity. Studies in humans found no conclusive evidence for a causal link between occupational exposure to dioxane and increased risk for cancer; however, only two studies were available and these were limited by small cohort size and a small number of reported cancer cases.[5,6]
All exposure routes have been studied and described in animals. The majority of these studies have been subchronic and chronic studies of exposure to 1,4-dioxane administered in drinking water where oral exposure induced squamous cell carcinomas in the nasal turbinates and hepatocellular carcinomas in rats of both sexes, and increased the incidence of hepatocellular carcinomas in mice of both sexes. Liver and kidney toxicity were the primary noncancer health effects of subchronic and chronic oral exposure to 1,4-dioxane in animals.
There are only two subchronic inhalation studies and two chronic inhalation studies in animals. Inhalation exposure induced hepatocellular carcinomas in rats of both sexes. Liver and nasal toxicity are the primary noncancer health effects associated with inhalation exposure.
An oral reference dose (RfD) has been established at 0.03 mg/kg-day, with an overall confidence of medium. The oral cancer slope factor (CSF) is 0.10 (mg/kg-day)-1. The inhalation reference concentration (RfC) is 0.03 mg/m3, also with an overall confidence of medium. The IUR is 5 x 10-6 (g/m3 -1.

Events in order:
1. Molecular initiating event: N/A, Unknown [molecular level]
2. Key event: Proliferation, Cell proliferation in the absence of cytotoxicity [cellular level]
3. Key event: Hyperplasia, Hyperplasia [tissue level]
4. Adverse outcome: Promotion, Hepatocelluar carcinoma [individual level]

Causal links:
- N/A, Unknown leads to Proliferation, Cell proliferation in the absence of cytotoxicity (adjacent, evidence moderate)
- Proliferation, Cell proliferation in the absence of cytotoxicity leads to Hyperplasia, Hyperplasia (adjacent, evidence moderate)
- Hyperplasia, Hyperplasia leads to Promotion, Hepatocelluar carcinoma (adjacent, evidence high)

Taxa (evidence): rats (moderate)

Overall assessment:
Consider the following criteria (may include references to KE Relationship pages):
1. concordance of dose-response relationships;
2. temporal concordance among the key events and adverse effect;
3. strength, consistency, and specificity of association of adverse effect and initiating event;
4. biological plausibility, coherence, and consistency of the experimental evidence;
5. alternative mechanisms that logically present themselves and the extent to which they may
distract from the postulated AOP. It should be noted that alternative mechanisms of action, if
supported, require a separate AOP;
6. uncertainties, inconsistencies and data gaps.

References:
1. U.S. EPA (U.S. Environmental Protection Agency). (2002). Toxic Substances Control Act (TSCA) Inventory Update Database. Available online at http://www.epa.gov/iur/ (accessed February 22, 2010).
2. “Eleventh Report on Carcinogens” (http://ntp.niehs.nih.gov/ntp/roc/toc11.htm). United States Department of Health and Human Services’ National Toxicology Program. Retrieved 2 February 2006.
3. U.S. EPA (U.S. Environmental Protection Agency). (2005). Guidelines for carcinogen risk assessment [EPA Report]. (EPA/630/P-03/001F). Washington, DC: Risk Assessment Forum. http://www.epa.gov/cancerguidelines/
4. Surprenant, KS. (2002). Dioxane. In Ullmann's Encyclopedia of Industrial Chemistry (6th ed.). Weinheim, Germany: Wiley-VCH Verlag. http://dx.doi.org/10.1002/14356007.a08_545
5. Buffler, PA; Wood, SM; Suarez, L; Kilian, DJ. (1978). Mortality follow-up of workers exposed to 1,4-dioxane. J Occup Environ Med 20: 255-259.
6. Thiess, AM; Tress, E; Fleig, I. (1976). Arbeitsmedizinische Untersuchungsergebnisse von Dioxan-exponierten Mitarbeitern [Industrial-medical investigation results in the case of workers exposed to dioxane]. Arbeitsmedizin, Sozialmedizin, Umweltmedizin 11: 35-46.